ACB1, long-chain fatty acid transporter ACB1 (Saccharomyces cerevisiae S288c)
============================================================

Lipid-related gene in the LIPID MAPS Proteome Database (LMP007478). Gene ID 852925. UniProt P31787.

Synonyms: -
Alternate names: long-chain fatty acid transporter ACB1
Function: Binds medium- and long-chain acyl-CoA esters with very high affinity and may function as an intracellular carrier of acyl-CoA esters.
Similarity: Belongs to the ACBP family. {ECO:0000305}.
Similarity: Contains 1 ACB (acyl-CoA-binding) domain. {ECO:0000255 PROSITE-ProRule:PRU00573}.
GO function: fatty-acyl-CoA binding (ISS); lipid binding (IEA); long-chain fatty acid transporter activity (IMP)
GO process: chronological cell aging (IMP); long-chain fatty acid transport (IMP)
GO component: extracellular region (IDA)
Domains: Acyl-CoA-binding protein, ACBP; Acyl-CoA-binding protein, ACBP, conserved site; FERM/acyl-CoA-binding protein, 3-helical bundle